Compound: 3,4,5-Tribromo-1H-pyrrole-2-carbonyl-[peptidyl-carrier protein]
KEGG compound C21864

[Properties]
Formula: C5HBr3NOSR

[Reactions]
4,5-Dibromo-1H-pyrrole-2-carbonyl-[peptidyl-carrier protein] + FADH2 + Bromide + Oxygen <=> 3,4,5-Tribromo-1H-pyrrole-2-carbonyl-[peptidyl-carrier protein] + FAD + 2 H2O (R12029, EC 1.14.19.57)
Pyrrole-2-carbonyl-[pcp] + 3 FADH2 + 3 Bromide + 3 Oxygen <=> 3,4,5-Tribromo-1H-pyrrole-2-carbonyl-[peptidyl-carrier protein] + 3 FAD + 6 H2O (R12030, EC 1.14.19.57)
